Iron metabolism

Organism: Bacillus subtilis 168
Source: SubtiWiki functional category

Genes and their functions:
- besA (BSU_32010): iron acquisition
   product: ferri-bacillibactin esterase
   reaction: catalyses ferri-bacillibactin hydrolysis leading to cytosolic iron release [PMID 28283524]
   localization: cytoplasm (according to UniProt)
- btr (BSU_01640): regulation of iron acquisition
   product: transcription activator (AraC family)
   reaction: binding of a direct repeat in the feuA promoter region and transcription activation of the feuA-feuB-feuC-ybbA operon in the presence of bacillibactin or enterobactin [PMID 17725565, 22210890]
   cofactors: enterobactin, bacillibactin (co-activators) [PMID 17725565]
   effectors: enterobactin, bacillibactin (co-activators) [PMID 17725565]
- cypX (BSU_35060): biosynthesis of the extracellular iron chelator pulcherrimin
   product: cytochrome P450, cyclo-l-leucyl-l-leucyl dipeptide oxidase
   reaction: implicated in the three-step oxidative transformation of the diketopiperazine cyclo-l-leucyl-l-leucyl into pulcherriminic acid [PMID 20690619]; cyclo(L-leucyl-L-leucyl) + 4 H+ + 3 O2 + 6 reduced [2Fe-2S]-[ferredoxin] => 4 H2O + 6 oxidized [2Fe-2S]-[ferredoxin] + pulcherriminic acid (according to UniProt)
- dhbA (BSU_32000): biosynthesis of the siderophore bacillibactin
   product: 2,3-dihydro-2,3-dihydroxybenzoate dehydrogenase
   EC: 1.3.1.28
   reaction: (2S,3S)-2,3-dihydroxy-2,3-dihydrobenzoate + NAD+ => 2,3-dihydroxybenzoate + H+ + NADH (according to UniProt)
   localization: cytoplasm (according to Swiss-Prot)
- dhbB (BSU_31970): biosynthesis of the siderophore bacillibactin
   product: isochorismatase
   EC: 3.3.2.1
   reaction: Isochorismate + H2O => 2,3-dihydroxy-2,3-dihydrobenzoate + pyruvate (according to UniProt)
- dhbC (BSU_31990): biosynthesis of the siderophore bacillibactin
   product: isochorismate synthase
   EC: 5.4.4.2
   reaction: Chorismate => isochorismate (according to UniProt)
   modification: phosphorylation on Ser-271 [PMID 17218307]
- dhbE (BSU_31980): biosynthesis of the siderophore bacillibactin
   product: 2,3-dihydroxybenzoate-AMP ligase (enterobactin synthetase component E)
   localization: cytoplasm (according to Swiss-Prot)
- dhbF (BSU_31960): biosynthesis of the siderophore bacillibactin
   modification: phosphorylation on Ser-988 AND Ser-996 [PMID 17218307]
   localization: membrane [PMID 18763711]
- dps (BSU_30650): iron storage, survival of of stress conditions
   product: mini-ferritin
- fbpA (BSU_04536): RNA chaperone
   product: fur-regulated basic protein, acts as RNA chaperone for fsrA
- fbpB (BSU_04530): RNA chaperone
   product: fur-regulated basic protein, acts as RNA chaperone for fsrA, response to iron limitation
- fbpC
- fpa (BSU_14840): control of iron homeostasis
   product: fur protein antirepressor
   reaction: binds Fe(II) [PMID 39440976]; binds fur in the absence of iron to inhibit its DNA-binding activity and to induce genes of the Fur regulon for the Acquisition of iron [PMID 39251624]
   essential: yes
- fur (BSU_23520): regulation of iron homoeostasis
   product: transcriptional repressor Fur family
   reaction: binds promoter regions of genes and operons of the Fur regulon to repress or stimulate transcription of the target genes [PMID 39251624]
   effectors: DNA binding activity (repression) is triggered in the presence of Fe2+ [PMID 23057863]; in the absence of Fe2+, apo-fpa binds to fur and prevents its activity [PMID 39251624]
   localization: cytoplasm (according to Swiss-Prot)
- hmoA (BSU_07150): degradation of heme
   product: heme monooxygenase
   reaction: binds hemin in vitro with ~1:1 stoichiometry and degrades hemin in the presence of an electron donor [PMID 21873409]; heme b + 3 O2 + 3 reduced [NADPH—hemoprotein reductase] => biliverdin IXα + CO + Fe2+ + H+ + 3 H2O + 3 oxidized [NADPH—hemoprotein reductase] (according to UniProt)
   localization: cytoplasm (according to Swiss-Prot)
- hmoB (BSU_10100): degradation of heme, acquisition of iron
   product: heme monooxygenase
   reaction: binds hemin in vitro with ~1:1 stoichiometry and degrade hemin in the presence of an electron donor [PMID 21873409]; heme b + 3 O2 + 3 reduced [NADPH—hemoprotein reductase] => biliverdin IXα + CO + Fe2+ + H+ + 3 H2O + 3 oxidized [NADPH—hemoprotein reductase] (according to UniProt)
- mrgA (BSU_32990): iron storage,
   product: mini-ferritin, DNA-binding stress protein
   reaction: forms highly stable, multimeric protein-DNA complexes which protect against oxidative killing
   cofactors: contains an iron-sulfur cluster
- ybbA (BSU_01600): iron acquisition from enterobactin [PMID 28283524]
   product: enterobactin esterase [PMID 28283524]
- yhfQ (BSU_10330): iron uptake
   product: iron/ citrate ABC transporter (solute-binding protein)
   localization: associated to the membrane (via fecD-fecE) [PMID 10092453, 18763711]
- ymfD (BSU_16825): iron acquisition
   product: bacillibactin exporter
   localization: cell membrane (according to UniProt)
- yvmA (BSU_35090): biosynthesis of the extracellular iron chelator pulcherrimin
   product: pulcherriminic acid exporter
   reaction: export of pulcherriminic acid [PMID 37468524]
   localization: cell membrane (according to UniProt)
- yvmC (BSU_35070): biosynthesis of the extracellular iron chelator pulcherrimin
   product: cyclodipeptide synthase
   reaction: synthesis of the cyclic dipeptide cyclo-L-leucyl-L-leucyl with the corresponding charged tRNAs as substrates in an ATP-dependent manner [PMID 19430487]; 2 L-leucyl-tRNALeu => cyclo(L-leucyl-L-leucyl) + 2 H+ + 2 tRNALeu (according to UniProt)
- ytoA (BSU_30520): unknown
- fra (BSU_05750): intracellular iron channeling, biosynthesis of iron-sulfur clusters
   product: frataxin-like protein
   reaction: transfers iron onto the B. subtilis SUF system (sufU-sufS) for iron-sulfur cluster biosynthesis [PMID 21744456]
   cofactors: Fe(2+) is bound with high affinity [PMID 20087498]
- nfu (BSU_32220): assembly of Fe-S clusters
   product: Fe-S carrier
- sufA (BSU_32160): assembly of Fe-S clusters
   product: Fe-S carrier
   cofactors: Fe-S cluster [PMID 29292548]
- sufB (BSU_32670): synthesis of iron-sulfur clusters
   product: FeS scaffold
   reaction: synthesis of Fe-S-clusters (the sufB-sufC-sufD complex) [PMID 29292548]
   cofactors: Fe-S cluster [PMID 29292548]
   essential: yes
- sufC (BSU_32710): synthesis of Fe-S clusters
   product: ABC transporter (ATP-binding protein)
   reaction: synthesis of Fe-S-clusters (the sufB-sufC-sufD complex) [PMID 29292548]
   modification: phosphorylated on ser/ thr/ tyr [PMID 16493705]
   essential: yes
- sufD (BSU_32700): synthesis of Fe-S-clusters
   product: FeS scaffold
   reaction: synthesis of Fe-S-clusters (the sufB-sufC-sufD complex) [PMID 29292548]
   localization: cytoplasm (homogeneous) [PMID 16479537]
   essential: yes
- sufS (BSU_32690): formation of iron-sulfur clusters in proteins
   product: cysteine desulfurase
   EC: 2.8.1.7
   reaction: transfer of iron to sufU  [PMID 21236255]; [sulfur carrier]-H + L-cysteine => [sulfur carrier]-SH + L-alanine (according to UniProt)
   cofactors: pyridoxalphosphate [PMID 25447671]
   effectors: interaction with sufU enhances the activity of sufS 40-fold [PMID 20097860]
   essential: yes
- sufU (BSU_32680): transfer of sulfur from sufS to sufB
   product: sulfur shuttle protein
   EC: 2.-.-.-
   reaction: transfer of sulfur from SufS to sufB [PMID 29292548]
   cofactors: zinc [PMID 24321018]
   essential: yes
- yitW (BSU_11160): assembly of iron-sulphur clusters
   product: iron-sulphur cluster assembly factor
- fecC (BSU_07520): iron uptake
   product: iron/ citrate ABC transporter (binding protein)
   localization: associated to the membrane (via fecD-fecE) [PMID 10092453, 18763711]; extracellular (signal peptide) [PMID 18957862], lipid modification as retention signal
- fecD (BSU_07510): acquisition of iron
   product: iron/citrate ABC transporter (permease)
   localization: cell membrane [PMID 10092453]
- fecE (BSU_07500): iron uptake
   product: iron/citrate ABC transporter (permease)
   localization: cell membrane [PMID 10092453]
- fecF (BSU_07490): iron uptake
   product: iron/citrate ABC transporter (ATP-binding protein)
   EC: 3.6.3.-
   localization: associated to the membrane (via fecD-fecE) [PMID 10092453]
- feuA (BSU_01630): acquisition of iron
   product: ABC transporter for the siderophores Fe-enterobactin and Fe-bacillibactin (binding protein) [PMID 28283524]
   modification: FeuA is a lipoprotein with a N-acetyl-S-diacyl-glyceryl-cysteine structure  [PMID 22303020]
   localization: associated to the membrane (lipoprotein) [PMID 22303020]; extracellular (signal peptide) [PMID 18957862]
- feuB (BSU_01620): acquisition of iron
   product: ABC transporter for the siderophores Fe-enterobactin and Fe-bacillibactin (integral membrane protein)
   localization: cell membrane [PMID 10092453]
- feuC (BSU_01610): acquisition of iron
   product: ABC transporter for the siderophores Fe-enterobactin and Fe-bacillibactin (integral membrane protein)
   localization: cell membrane [PMID 10092453]
- fhuB (BSU_33310): siderophore uptake
   product: hydroxamate siderophore ABC transporter  (ferrichrome und ferrioxamine) (permease)
   localization: cell membrane (according to UniProt)
- fhuC (BSU_33290): siderophore uptake
   product: hydroxamate siderophore ABC transporter (ATP-binding protein) (ferrichrome und ferrioxamine)
   EC: 3.6.3.34
   reaction: ATP + H2O + Fe3+-hydroxamate complex-[hydroxamate-binding protein](Side 1) => ADP + phosphate + Fe3+-hydroxamate complex(Side 2) + [hydroxamate-binding protein] (according to UniProt)
   localization: cell membrane (according to UniProt)
- fhuD (BSU_33320): siderophore uptake
   product: hydroxamate siderophore ABC transporter (only ferrichrome) (binding protein)
   localization: cell membrane (according to Swiss-Prot),  extracellular (signal peptide) [PMID 18957862]
- fhuG (BSU_33300): siderophore uptake
   product: hydroxamate siderophore ABC transporter (ferrichrome und ferrioxamine) (permease)
   localization: cell membrane (according to UniProt)
- fpbN (BSU_03800): acquisition of iron
   product: petrobactin ABC transporter (permease)
   reaction: uptake of the siderophore petrobactin [PMID 19955416]
   localization: cell membrane [PMID 10092453]
- fpbO (BSU_03810): acquisition of iron
   product: petrobactin ABC transporter (permease)
   reaction: uptake of the siderophore petrobactin [PMID 19955416]
   localization: cell  membrane [PMID 10092453]
- fpbP (BSU_03820): acquisition of iron
   product: petrobactin ABC transporter (ATP-binding protein)
   reaction: uptake of the siderophore petrobactin [PMID 19955416]; Fe(III)-siderophore + ATP + H2O => Fe(III)-siderophore + ADP + H+ + phosphate (according to UniProt)
   localization: associated to the membrane (via fpbN-fpbO) [PMID 10092453]
- fpbQ (BSU_03830): acquisition of iron
   product: petrobactin ABC transporter (binding protein)
   reaction: uptake of the siderophore petrobactin [PMID 19955416]
   localization: associated to the membrane (via fpbN-fpbO) [PMID 10092453, 18763711]; extracellular (signal peptide) [PMID 18957862]
- yfhA (BSU_08460): acquisition of iron
   product: ABC transporter for the siderophore schizokinen and arthrobactin (permease)
   localization: cell membrane [PMID 10092453]
- yfiY (BSU_08440): acquisition of iron
   product: ABC transporter for the siderophore schizokinen and arthrobactin (binding protein)
   modification: phosphorylation on (Ser-290 OR Thr-302) [PMID 17218307]
   localization: associated to the membrane (via yfhA-yfiZ) [PMID 10092453, 18763711]; extracellular (signal peptide) [PMID 18957862]
- yfiZ (BSU_08450): acquisition of iron
   product: ABC transporter for the siderophore schizokinen and arthrobactin (permease)
   localization: cell membrane [PMID 10092453]
- yhfQ (BSU_10330): iron uptake
   product: iron/ citrate ABC transporter (solute-binding protein)
   localization: associated to the membrane (via fecD-fecE) [PMID 10092453, 18763711]
- yusV (BSU_32940): acquisition of iron
   product: ABC transporter for the siderophores Fe-enterobactin, Fe-bacillibactin, schizokinen and arthrobactin  (ATP-binding protein)
   reaction: ATPase for the feuA-feuB-feuC siderophore ABC transporter and for the yfhA-yfiY-yfiZ siderophore ABC transporter
   localization: associated to the membrane (via feuB-feuC and yfhA-yfiZ) [PMID 10092453]
- yxeB (BSU_39610): siderophore uptake
   product: hydroxamate siderophore ABC transporter
   localization: extracellular (signal peptide) [PMID 18957862]; membrane, lipid modification as retention signal [PMID 18763711]
- efeB (BSU_38260): ferrous iron conversion
   product: heme peroxidase in elemental iron uptake
   EC: 1.11.1.-
   reaction: oxidizes ferrous iron to ferric iron for uptake by efeO-efeU [PMID 23764491]; eliminates reactive oxygen species that accumulate in the presence of ferrous iron [PMID 23764491]; peroxide detoxification under microaerobic conditions [PMID 23764491]
   cofactors: protoheme IX [PMID 23764491]
   effectors: activity is increased in the presence of efeO due to the displacement of ferric iron [PMID 23764491]
   localization: extracellular, secreted by the tatAY-tatCY complex [PMID 15554971]; tatAY-tatCY-dependent export of efeB requires a functional wprA [PMID 23180473]; forms a membrane-bound complex with efeU and efeO for iron uptake [PMID 23180473, 23764491]; attached to the membrane via efeU [PMID 23764491]
- efeO (BSU_38270): elemental iron uptake
   product: elemental iron uptake system (binding protein)
   reaction: binds ferric iron (Fe(III)) with strong selectivity [PMID 23764491]
   localization: membrane [PMID 18763711]; extracytosolic lipoprotein [PMID 23764491]
- efeU (BSU_38280): elemental iron uptake
   product: elemental iron uptake system (permease)
   localization: cell membrane (according to UniProt)
- pfeT (BSU_13850): protection against toxic iron
   product: Fe2+ efflux pump
   EC: 3.6.3.5
   reaction: ATP + H2O + Zn2+ => ADP + H+ + phosphate + Zn2+ (according to UniProt); P-type zinc-transporting ATPase [PMID 12180919]
   localization: cell membrane (according to UniProt)

Parent categories: Metabolism > Additional metabolic pathways

Sub-categories: Acquisition of iron/ based on similarity; Biosynthesis of iron-sulfur clusters; ABC transporters for the uptake of iron/ siderophores; Elemental iron transport system; Iron export
